triacylglycerol degradation

Organism: Homo sapiens
Source: HumanCyc (Pathway Commons 12) LIPAS-PWY

Steps in order:

(1) a triacylglycerol + H2O → a diacylglycerol + a carboxylate + H+
H2O + a triacylglycerol -> a carboxylate + H+ + a diacylglycerol
Compartment: cytosol
Catalyst: PL-RP2 (PNLIPRP2) [extracellular region] | HL (LIPC) | pancreatic triacylglycerol lipase (PNLIP) [extracellular region] | EDL (LIPG) | PL-RP3 (PNLIPRP3) | HS11905-MONOMER | Patatin-like phospholipase domain-containing protein 3 (PNPLA3) | HSL (LIPE) | Patatin-like phospholipase domain-containing protein 4 (PNPLA4) | GL (LIPF) | HS11909-MONOMER | TTS2 (PNPLA2) | BAL (CEL) (EC 3.1.1.3)
Where:
  a triacylglycerol = triglyceride
  a carboxylate = carboxylic acid anion
  a diacylglycerol = diglyceride
Evidence (PubMed): 10769148, 8812477
Leads to: step 2

(2) a diacylglycerol + H2O → a 2-monoacylglycerol + a fatty acid
H2O + a diacylglycerol -> a fatty acid + a 2-monoacylglycerol
Compartment: cytosol
EC 3.1.1.-
Where:
  a fatty acid = fatty acid
  a 2-monoacylglycerol = 2-monoglyceride
Leads to: step 3

(3) a 2-monoacylglycerol → a 1-monoacylglycerol
a 2-monoacylglycerol -> a 1-monoacylglycerol
Compartment: cytosol
Where:
  a 1-monoacylglycerol = 1-monoglyceride
Leads to: step 4

(4) a 1-monoacylglycerol + H2O → a fatty acid + glycerol + H+
a 1-monoacylglycerol + H2O -> glycerol + a fatty acid + H+
Compartment: cytosol
Catalyst: HU-K5 (MGLL) | Monoacylglycerol lipase ABHD12 | Monoacylglycerol lipase ABHD6 (EC 3.1.1.23)

Members (16): ABHD12, ABHD6, CEL, HS11905-MONOMER, HS11909-MONOMER, LIPC, LIPE, LIPF, LIPG, MGLL, PNLIP, PNLIPRP2, PNLIPRP3, PNPLA2, PNPLA3, PNPLA4